Reaction: NADH + 3-oxo-(9Z-hexadecenoyl)-CoA + H(+) = (3S)-hydroxy-(9Z-hexadecenoyl)-CoA + NAD(+)
Mass and charge balanced.
Compounds:
- NADH (MNXM10; chebi:57945), C21H27N7O14P2, charge -2, SMILES NC(=O)C1=CN([C@@H]2O[C@H](COP(=O)([O-])OP(=O)([O-])OC[C@H]3O[C@@H](N4C=NC5=C4N=CN=C5N)[C@H](O)[C@@H]3O)[C@@H](O)[C@H]2O)C=CC1
- 3-oxo-(9Z-hexadecenoyl)-CoA (MNXM164256; chebi:232642), C37H58N7O18P3S, charge -4, SMILES CCCCCC/C=C\CCCCCC(=O)CC(=O)SCCNC(=O)CCNC(=O)[C@H](O)C(C)(C)COP(=O)([O-])OP(=O)([O-])OC[C@H]1O[C@@H](N2C=NC3=C2N=CN=C3N)[C@H](O)[C@@H]1OP(=O)([O-])[O-]
- H(+) (MNXM1; mnx:PROTON), H, charge 1, SMILES [H+]
- (3S)-hydroxy-(9Z-hexadecenoyl)-CoA (MNXM164008; chebi:232641), C37H60N7O18P3S, charge -4, SMILES CCCCCC/C=C\CCCCC[C@H](O)CC(=O)SCCNC(=O)CCNC(=O)[C@H](O)C(C)(C)COP(=O)([O-])OP(=O)([O-])OC[C@H]1O[C@@H](N2C=NC3=C2N=CN=C3N)[C@H](O)[C@@H]1OP(=O)([O-])[O-]
- NAD(+) (MNXM8; chebi:57540), C21H26N7O14P2, charge -1, SMILES NC(=O)C1=CC=C[N+]([C@@H]2O[C@H](COP(=O)([O-])OP(=O)([O-])OC[C@H]3O[C@@H](N4C=NC5=C4N=CN=C5N)[C@H](O)[C@@H]3O)[C@@H](O)[C@H]2O)=C1

The same reaction in each source database:
- BiGG: H+ + Nicotinamide adenine dinucleotide - reduced + 3-oxopalmitoleoyl-CoA = Nicotinamide adenine dinucleotide + (S)-3-hydroxypalmitoleoyl-CoA
- MetaCyc: (S)-3-hydroxy-(9Z)-hexadecenoyl-CoA + NAD+ => 3-oxo-(9Z)-hexadecenoyl-CoA + NADH + H+
- ModelSEED: NADH + H+ + 3-oxo-(9Z)-hexadecenoyl-CoA = NAD + (S)-3-hydroxy-(9Z)-hexadecenoyl-CoA
- VMH: Nicotinamide adenine dinucleotide + (S)-3-hydroxypalmitoleoyl-CoA => h + Nicotinamide adenine dinucleotide - reduced + 3-oxopalmitoleoyl-CoA

Names: RE2908; 3-hydroxyacyl-CoA dehydrogenase
EC numbers: 1.1.1.35 (3-hydroxyacyl-CoA dehydrogenase)
Source identifiers: BiGG RE2908C, MetaCyc RXN-17790, ModelSEED rxn40898, VMH RE2908C, VMH RE2908M, VMH RE2908X
MetaNetX MNXR103757
